Relations of Homo sapiens OGDH in Comparative Toxicogenomics Database, through Pathway Commons
Gene-to-gene relations here were derived automatically, often by joining two papers through a shared chemical. They need not mean that one gene acts on the other.

OGDH has its expression controlled by NAT10 [PMID 35877022].
OGDH has its state changed by AQP7 [PMID 11972053, 32406909]; AQP9 [PMID 11972053, 19341753, 32406909]; AS3MT [PMID 28537708, 32406909]; CTSL [PMID 23968587, 32406909]; GSTO1 [PMID 16930657, 32406909]; PNP [PMID 12928150, 19248796, 32406909]; SLCO1B1 [PMID 16479312, 32406909].
OGDH is affected by (-)-epigallocatechin 3-gallate [PMID 22079256]; 17beta-hydroxy-17-methylestra-4,9,11-trien-3-one [PMID 17010196]; 2,2',4,4'-Tetrabromodiphenyl ether [PMID 31675489]; 2,4,6-tribromophenol [PMID 31675489]; 2,4-dibromophenyl 2,4,6-tribromophenyl ether [PMID 31675489]; 3,3',5,5'-tetrabromobisphenol A [PMID 31675489]; 4,4'-sulfonyldiphenol [PMID 31121516]; 5-methyl-4-oxido-2-pyrazin-4-iumcarboxylic acid [PMID 25352640]; Aluminum [PMID 16906525]; Bisphenol B [PMID 34186270]; Gold [PMID 28433809]; Lactic Acid [PMID 30851411]; N-methyl-4-phenylpyridinium [PMID 18381761]; Zinc deficiency [PMID 17582580]; acrylamide [PMID 28959563, 32763439]; all-trans-retinoic acid [PMID 16054129]; aristolochic acid A [PMID 33212167]; arsenite(3-) [PMID 32406909]; benzatropine [PMID 34122009]; benzo[a]pyrene diol epoxide I [PMID 19150397]; bisphenol A [PMID 31675489, 34186270, 37567409]; bisphenol F [PMID 34186270]; bortezomib [PMID 20977926]; cobalt dichloride [PMID 19376846, 24386269]; decabromodiphenyl ether [PMID 31675489].
OGDH is affected by dicrotophos [PMID 28302478]; doxorubicin [PMID 29385562]; fulvestrant [PMID 31601247]; hydrogen peroxide [PMID 12680778, 31306736]; ivermectin [PMID 32959892]; kahweol [PMID 31306736]; methotrexate [PMID 21678067, 24449571]; methyl methanesulfonate [PMID 23649840]; nickel atom [PMID 23195993]; nickel sulfate [PMID 18651567]; nicotinamide [PMID 18381761]; ochratoxin A [PMID 32835834]; paracetamol [PMID 25704631]; perfluorooctanoic acid [PMID 26879310]; phenobarbital [PMID 35881160]; poly(ethylene imine) [PMID 28433809]; potassium chromate [PMID 22079256]; silicon dioxide [PMID 25351596]; sodium arsenite [PMID 34032870]; sunitinib [PMID 31533062]; testosterone enanthate [PMID 17440010]; valproic acid [PMID 29501571].
OGDH is in a complex with G3BP1.